Organism: Shewanella frigidimarina NCIMB 400
Source: RegPrecise 3
Regulator type: RNA regulatory element
Size: 10 genes in 2 operons
Method: comparative genomics reconstruction; positions are relative to the first gene's start codon

Regulated operons:
- omp_thi-ykoF-pnuT-thiK. Element: TGGCCGCCAAGGGGT... at -164 (score 72). Genes: omp_thi (Sfri_1526): predicted thiamin-specific outer membrane transporter, TonB-dependent; ykoF (Sfri_1527): Thiamin/hydroxymethyl pyrimidine-binding YkoF, putative; pnuT (Sfri_1528): Predicted thiamin transporter PnuT; thiK (Sfri_1529): predicted thiamine kinase, aminoglycoside phosphotransferase family.
- thiC-thiDE-thiF-thiS-thiG-thiH. Element: TGACATCTTGTCGGA... at -307 (score 75.1). Genes: thiC (Sfri_2201): Phosphomethylpyrimidine synthase; thiDE (Sfri_2200): Phosphomethylpyrimidine kinase (EC 2.7.4.7) / Thiamin-phosphate pyrophosphorylase (EC 2.5.1.3); thiF (Sfri_2199): Sulfur carrier protein adenylyltransferase ThiF; thiS (Sfri_2198): Sulfur carrier protein ThiS; thiG (Sfri_2197): Thiazole synthase; thiH (Sfri_2196): 2-iminoacetate synthase (EC 1.3.99.n2).

Regulon: TPP regulon
Biological process: Thiamine biosynthesis
Effector: Thiamine pyrophosphate
Regulator family: RF00059
Regulog: TPP - Shewanellaceae
